Kinetic measurements of one enzymatic reaction
Bacillus subtilis: Phosphotransferases with an alcohol group as acceptor (EC 2.7.1).
  - forward direction; recombinant; pH 7.1, 30 °C; concentration(unknown compound) 0.0008 mg/ml, Km(Fructosevaline) 0.0001 M, Vmax 5e-05 mol s^-1 g^-1, concentration(ATP) 0.001 M, concentration(Fructosevaline) 0.001 M, kcat/Km(Fructosevaline) 1.5e+04 M^-1 s^-1
  - forward direction; recombinant; pH 7.1, 30 °C; concentration(ATP) 0.001 M, Km(Fructosevaline) 9e-05 M, concentration(Fructosevaline) 0.001 M, Vmax 6.667e-05 katal g^-1, concentration(unknown compound) 0.0008 mg/ml

Reaction: ATP + Fructosevaline <-> ADP + Fructosevaline 6-phosphate (SABIO-RK)